Network: ERK-MYC signaling pathway
KEGG network element N01602, Homo sapiens
Type: Reference

[Definition]
ERK -> (MAX+MYC)

[Steps]
Step 1: ERK (MAPK1, MAPK3) activates (MAX+MYC).

[Genes]
  MAPK1; mitogen-activated protein kinase 1 (GeneID 5594)
  MAPK3; mitogen-activated protein kinase 3 (GeneID 5595)
  MAX; MYC associated factor X (GeneID 4149)
  MYC; MYC proto-oncogene, bHLH transcription factor (GeneID 4609)

[Network maps]
  MAPK signaling (nt06526)

[Pathways]
  MAPK signaling pathway (hsa04010)

[References]
  Stefan E and Bister K. MYC and RAF: Key Effectors in Cellular Signaling and Major Drivers in Human Cancer. Curr Top Microbiol Immunol 407:117-151 (2017) doi:10.1007/82_2017_4
